membrane alanyl aminopeptidase
EC 3.4.11.2
Class: Hydrolases > Acting on peptide bonds (peptidases) > Aminopeptidases
Also called: microsomal aminopeptidase; aminopeptidase M; aminopeptidase N; particle-bound aminopeptidase; amino-oligopeptidase; alanine aminopeptidase; membrane aminopeptidase I; pseudo leucine aminopeptidase; alanyl aminopeptidase; alanine-specific aminopeptidase; cysteinylglycine dipeptidase; cysteinylglycinase; L-alanine aminopeptidase; CD13

Reaction:
* Release of an N-terminal amino acid, Xaa!Yaa- from a peptide, amide or arylamide. Xaa is preferably Ala, but may be most amino acids including Pro (slow action). When a terminal hydrophobic residue is followed by a prolyl residue, the two may be released as an intact Xaa-Pro dipeptide

Reactions in KEGG:
* Cys-Gly + H2O <=> L-Cysteine + Glycine (R00899)
* R-S-Cysteinylglycine + H2O <=> S-Substituted L-cysteine + Glycine (R04951)

Pathways:
* Glutathione metabolism (map00480)
* Metabolic pathways (map01100)

Comment:
* A zinc enzyme, not activated by heavy metal ions. Type example of peptidase family M1.

Orthologs:
* aminopeptidase N (ANPEP, CD13, K11140): human ANPEP
* aminopeptidase N (pepN, K01256): Arabidopsis AT1G63770; E. coli pepN

History:
* EC 3.4.11.2 created 1961 as EC 3.4.1.2, transferred 1972 to EC 3.4.11.2 (EC 3.4.13.6 created 1961 as EC 3.4.3.5, transferred 1972 to EC 3.4.13.6, incorporated 1997)

References:
* Wachsmuth ED et al. An aminopeptidase occurring in pig kidney. I. An improved method of preparation. Physical and enzymic properties. Biochemistry 5:169-74 (1966) PMID:5938934
* Kim YS and Brophy EJ. Rat intestinal brush border membrane peptidases. I. Solubilization, purification, and physicochemical properties of two different forms of the enzyme. J Biol Chem 251:3199-205 (1976) PMID:931983
* Gray GM and Santiago NA. Intestinal surface amino-oligopeptidases. I. Isolation of two weight isomers and their subunits from rat brush border. J Biol Chem 252:4922-8 (1977) PMID:873921
* Sjostrom H et al. Purification of different amphiphilic forms of a microvillus aminopeptidase from pig small intestine using immunoadsorbent chromatography. Eur J Biochem 88:503-11 (1978) PMID:357150
* Feracci H and Maroux S. Rabbit intestinal aminopeptidase N. Purification and molecular properties. Biochim Biophys Acta 599:448-63 (1980) PMID:6105876
